Tetracenomycin C biosynthesis in Streptomyces glaucescens

Class: Antibiotic biosynthesis

Member: Tetracenomycin C resistance and export protein, gene tcmA, UniProt P39886
  Location: Cell membrane; Multi-pass membrane protein
  Function: Resistance to tetracenomycin C by an active tetracenomycin C efflux system which is probably energized by transmembrane electrochemical gradients.
Member: Tetracenomycin A2 monooxygenase-dioxygenase, gene tcmG, UniProt P39888, EC 1.14.13.200
  tetracenomycin A2 + 2 NADPH + 2 O2 + 2 H(+) => tetracenomycin C + 2 NADP(+) + H2O [RHEA:42820] PMID:11009387, PMID:7982994
  Cofactors: FAD
  Evidence for the pathway: experimental (PMID:7982994)
Member: Tetracenomycin-F1 monooxygenase, gene tcmH, UniProt P39889, EC 1.13.12.21
  tetracenomycin F1 + O2 = tetracenomycin D3 + H2O + H(+) [RHEA:37447] PMID:8329392
  Regulation: Inhibited by p-chloromercuribenzoic acid, N-ethylmaleimide and diethyl pyrocarbonate.
Member: Tetracenomycin F2 cyclase, gene tcmI, UniProt P39890, EC 4.2.1.154
  tetracenomycin F2 + H(+) = tetracenomycin F1 + H2O [RHEA:38851] PMID:8218177
Member: Tetracenomycin polyketide synthase protein TcmJ, gene tcmJ, UniProt P16558, EC 2.3.1.235
  10 malonyl-CoA + 8 H(+) => tetracenomycin F2 + 10 CO2 + 10 CoA + 2 H2O [RHEA:21348] PMID:9609708
  Function: Involved in the biosynthesis of tetracenomycin C (TCM C) (PubMed:8244926, PubMed:9609708). Part of a type II polyketide synthase (PKS) that catalyzes the synthesis of tetracenomycin F2 (TCM F2), a precursor of TCM C, from malonyl-CoA (PubMed:8248801). TcmJ, while not absolutely required, greatly increases the tetracenomycin F2 production (PubMed:8244926, PubMed:8248801, PubMed:9609708). It probably acts as a cyclase (PubMed:8244926, PubMed:8248801).
  Evidence for the pathway: experimental (PMID:8244926)
Member: Tetracenomycin polyketide synthase ketoacyl synthase alpha subunit, gene tcmK, UniProt P16538, EC 2.3.1.235
  10 malonyl-CoA + 8 H(+) => tetracenomycin F2 + 10 CO2 + 10 CoA + 2 H2O [RHEA:21348] PMID:9609708
  Evidence for the pathway: experimental (PMID:7814341, PMID:9609708)
Member: Tetracenomycin polyketide synthase ketoacyl synthase beta subunit, gene tcmL, UniProt P16539, EC 2.3.1.235
  10 malonyl-CoA + 8 H(+) => tetracenomycin F2 + 10 CO2 + 10 CoA + 2 H2O [RHEA:21348] PMID:9609708
  Evidence for the pathway: experimental (PMID:9609708)
Member: Tetracenomycin polyketide synthase acyl carrier protein, gene tcmM, UniProt P12884, EC 2.3.1.235
  10 malonyl-CoA + 8 H(+) => tetracenomycin F2 + 10 CO2 + 10 CoA + 2 H2O [RHEA:21348] PMID:9609708
  Cofactors: pantetheine 4'-phosphate
  Evidence for the pathway: experimental (PMID:9609708, PMID:1592832)
Member: Tetracenomycin biosynthesis bifunctional cyclase/O-methyl transferase TcmN, gene tcmN, UniProt P16559, EC 2.1.1.-, 2.3.1.235
  10 malonyl-CoA + 8 H(+) => tetracenomycin F2 + 10 CO2 + 10 CoA + 2 H2O [RHEA:21348] PMID:9609708
  Evidence for the pathway: experimental (PMID:1548230, PMID:9609708)
Member: Tetracenomycin polyketide synthesis 8-O-methyl transferase TcmO, gene tcmO, UniProt P39896, EC 2.1.1.-
Member: Tetracenomycin polyketide synthesis O-methyltransferase TcmP, gene tcmP, UniProt P39887, EC 2.1.1.-
  Function: O-methyltransferase that catalyzes the methylation of the C-9 carboxy group of tetracenomycin E (TCM E) to yield TCM A2. Catalyzes as well the following side reactions: methylation of 8-O-methyl-TCM D3 to 9-carboxymethyl-8-O-methyl-TCM D3; and of TCM B3 to 9-carboxymethyl-TCM B3.
Member: HTH-type transcriptional regulator TcmR, gene tcmR, UniProt P39885
  Function: Represses transcription of the divergently oriented tcmR and tcmA (tetracenomycin C resistance and export) genes by binding to an intergenic operator region. This binding is inhibited by tetracenomycin C.
